# FOXA1 (forkhead box A1)

Organism: Homo sapiens
Source: TRRUST v2
Content: regulatory links found by sentence-based text mining and checked by hand

Activated targets (6):
- SFTPB (surfactant protein B): PMID 18003659
- APOB (apolipoprotein B): PMID 8441395
- KRT7 (keratin 7): PMID 20043065
- NF1 (neurofibromin 1): PMID 8495744
- UGT2B17 (UDP glucuronosyltransferase family 2 member B17): PMID 20628005
- HSPA1A (heat shock protein family A (Hsp70) member 1A): PMID 19486887

Repressed targets (5):
- RPRM (reprimo, TP53 dependent G2 arrest mediator homolog): PMID 19917725
- SERPINC1 (serpin family C member 1): PMID 8910619
- BCL2 (BCL2 apoptosis regulator): PMID 19127412
- ABCA1 (ATP binding cassette subfamily A member 1): PMID 24807696
- CFTR (CF transmembrane conductance regulator): PMID 24440874

Targets, direction not stated (10):
- AGR2 (anterior gradient 2, protein disulphide isomerase family member): PMID 16222343
- BRCA1 (BRCA1 DNA repair associated): PMID 16331276
- CCNG2 (cyclin G2): PMID 22596188
- ESR1 (estrogen receptor 1): PMID 20501593, 24290378
- GCG (glucagon): PMID 15828872, 21824252
- MYC (MYC proto-oncogene, bHLH transcription factor): PMID 24512546
- NKX2-1 (NK2 homeobox 1): PMID 23358112
- RET (ret proto-oncogene): PMID 21947652
- TFF1 (trefoil factor 1): PMID 10073575
- UGT2B15 (UDP glucuronosyltransferase family 2 member B15): PMID 20736324
